Signal recognition particle 54 kDa protein (gene SRP54, UniProt P61011, HMDBP08585, locus 14q13.2); also called SRP54

Organism: Homo sapiens
EC: 3.6.5.4
Location: Cytoplasm; Nucleus speckle
General function: Involved in nucleotide binding
Specific function: Binds to the signal sequence of presecretory protein when they emerge from the ribosomes and transfers them to TRAM (translocating chain-associating membrane protein)
Domains: SRP54 (PF00448), SRP54_N (PF02881), SRP_SPB (PF02978)

Associated metabolites
Guanosine triphosphate

Gene Ontology
Component: macromolecular complex; ribonucleoprotein complex; signal recognition particle
Function: 7s rna binding; gtp binding; guanyl ribonucleotide binding; guanyl nucleotide binding; nucleoside-triphosphatase activity; nucleotide binding; rna binding; purine nucleotide binding; binding; pyrophosphatase activity; catalytic activity; hydrolase activity, acting on acid anhydrides, in phosphorus-containing anhydrides; hydrolase activity, acting on acid anhydrides; hydrolase activity; nucleic acid binding; protein binding
Process: protein targeting to membrane; cotranslational protein targeting to membrane; srp-dependent cotranslational protein targeting to membrane; transport; protein targeting; intracellular protein transport; establishment of localization; protein transport

References
PMID 14702039, PMID 15489334, PMID 19608861, PMID 8722571, PMID 9511762, PMID 14729963, PMID 10497032, PMID 12244299